MET30 (ubiquitin-binding SDF ubiquitin ligase complex subunit MET30)
Saccharomyces cerevisiae, UbiBrowser, known E3 ligase substrates

E3 family: F-box

Substrates (4):
- CLN3 (cyclin CLN3): PMID 22199232
- MET30 (ubiquitin-binding SDF ubiquitin ligase complex subunit MET30): PMID 22199232
- MET4 (Met4p): PMID 22199232
- SWE1 (tyrosine protein kinase SWE1): PMID 22199232
